FZR1 (fizzy/cell division cycle 20 related 1 (Drosophila))
Signalling relations curated in SPIKE. Organism: Homo sapiens.

- Member of: APC/C-FZR1 (complex)
- Upstream: CDC14B activates (+) FZR1 by dephosphorylation [Bassermann 2009, PMID 19680264]
- Interacts with: FBXO5 (IP) [PMID 16189514]; DNAJA1 (IP) [PMID 16169070]; C7orf25 (IP) [PMID 16169070]; SKP2 (IP) [PMID 16189514]; CDC27 (IP) [PMID 18662541]; MAD2L2 (IP) [PMID 17719540]